Benzo[a]pyrene-9,10-oxide <=> 9-Hydroxybenzo[a]pyrene
KEGG reaction R07086

## Equation
Benzo[a]pyrene-9,10-oxide <=> 9-Hydroxybenzo[a]pyrene

## Compounds
* 9-Hydroxybenzo[a]pyrene (C14556, C20H12O)
* Benzo[a]pyrene-9,10-oxide (C14849, C20H12O)

## Substrate-product pairs
* 9-Hydroxybenzo[a]pyrene / Benzo[a]pyrene-9,10-oxide (RC01744)

## Pathways
* Metabolism of xenobiotics by cytochrome P450 (map00980)

## Comment
* non enzymatic
